MNXR168560: reaction in the MetaNetX namespace

Reaction: a fatty acid + glycerol = a 2-acylglycerol + H2O
Not balanced or not checked.

The same reaction in each source database:
- Rhea 44688: a 2-acylglycerol + H2O = glycerol + a fatty acid + H(+)
